A biotransformation pathway from the EAWAG-SLUDGE 2023 package

Transformation steps:
1. CCN(CC)C(=O)C1=CC=C(C=C1)Cl => CCNC(=O)C1=CC=C(C=C1)Cl
2. CCN(CC)C(=O)C1=CC=C(C=C1)Cl => CCN(CC(=O)O)C(=O)C1=CC=C(C=C1)Cl
3. CCN(CC)C(=O)C1=CC=C(C=C1)Cl => CCN(CC)C(=O)C1=CC=C(C=C1O)Cl
4. CCN(CC)C(=O)C1=CC=C(C=C1)Cl => CCN(CC)C(=O)C1=CC=CC=C1
5. CCNC(=O)C1=CC=C(C=C1)Cl => S3 (4-chlorobenzoic acid) (C1=C(C=CC(=C1)Cl)C(=O)O)
6. S3 (4-chlorobenzoic acid) (C1=C(C=CC(=C1)Cl)C(=O)O) => C1=C(C=CC(=C1)O)C(=O)O

Pathway: N,N-diethyl-4-chlorobenzamide (EEclB) (enviPath, EAWAG-SLUDGE 2023).